Estradiol
Bubalus bubalis, Comparative Toxicogenomics Database, MeSH D004958

Interactions in context:
- FSHB protein affects the abundance of Estradiol (PMID 21885231)
- FSHB protein affects the reaction [IGF1 protein affects the abundance of Estradiol] (PMID 21885231)
- IGF1 protein affects the reaction [FSHB protein affects the abundance of Estradiol] (PMID 21885231)
- IGF1 protein affects the abundance of Estradiol (PMID 21885231)

Effects on cell and tissue processes:
- [Dieldrin affects estradiol secretion] which results in increased secretion of Estradiol, in Granulosa Cells, Cells, Cultured (PMID 34688840)
- [Lipopolysaccharides results in decreased positive regulation of estrogen biosynthetic process] which results in decreased abundance of Estradiol, in Granulosa Cells, Cells, Cultured (PMID 28412504)
- oxidized-L-alpha-1-palmitoyl-2-arachidonoyl-sn-glycero-3-phosphorylcholine inhibits the reaction [[Lipopolysaccharides results in decreased positive regulation of estrogen biosynthetic process] which results in decreased abundance of Estradiol], in Granulosa Cells, Cells, Cultured (PMID 28412504)
